MNXR182651: Digalactosyldiacylglycerol synthase

Reaction: UDP + 1-18:3-2-16:0-digalactosyldiacylglycerol = UDP-alpha-D-galactose + 1-(9Z-octadecenoyl)-2-(7Z,10Z,13Z-hexadecatrienoyl)-3-beta-D-galactosyl-sn-glycerol
Not balanced or not checked.
EC numbers: 2.4.1.241 (digalactosyldiacylglycerol synthase)

The same reaction in each source database:
- ModelSEED rxn38961 (Digalactosyldiacylglycerol synthase; RXN-1225.c.chlamyexp.CPD-8079_CPD-8162): UDP-galactose + 2 H+ + 1-(9Z-octadecenoyl)-2-(7Z,10Z,13Z-hexadecatrienoyl)-3-O-beta-D-galactosyl-sn-glycerol = UDP + 1-18:3-2-16:0-digalactosyldiacylglycerol
